BTG4 (Homo sapiens): relations recorded in Comparative Toxicogenomics Database
Pathway Commons computed the links between genes from records about chemicals. Many just mean that two genes share a chemical or a treatment in the cited papers.

BTG4 is affected by (-)-demecolcine [PMID 23649840]; CGP 52608 [PMID 28238834]; N(alpha)-methyl-L-tryptophan [PMID 31054353]; Vincristine [PMID 23649840]; aflatoxin B1 [PMID 27153756, 30157460]; benzo[a]pyrene [PMID 22316170, 27901495]; benzo[e]pyrene [PMID 30157460]; bisphenol A [PMID 31601247]; fonofos [PMID 22847954]; formaldehyde [PMID 23649840]; fulvestrant [PMID 31601247]; methapyrilene [PMID 30157460]; paracetamol [PMID 26690555]; parathion [PMID 22847954]; terbufos [PMID 22847954].
BTG4 is in a complex with RORA.